Ubiquinone biosynthesis protein COQ7 homolog (gene COQ7, UniProt Q99807, HMDBP01736); also called Coenzyme Q biosynthesis protein 7 homolog, Timing protein clk-1 homolog

Organism: Homo sapiens
EC: 1.14.13.253
Location: Peripheral membrane protein; Mitochondrion inner membrane; Matrix side
General function: Involved in oxidoreductase activity
Specific function: Involved in lifespan determination in ubiquinone-independent manner. Involved in ubiquinone biosynthesis. Potential central metabolic regulator (By similarity).
Domains: COQ7 (PF03232)

Reactions
reaction R04984 (experimental data)
reaction R08775 (experimental data)

Pathways
Ubiquinone and other terpenoid-quinone biosynthesis (map00130); ubiquinone biosynthesis; Ubiquinone Biosynthesis (SMP00065)

Associated metabolites
2-Hexaprenyl-3-methyl-5-hydroxy-6-methoxy-1,4-benzoquinone; 2-Hexaprenyl-3-methyl-6-methoxy-1,4 benzoquinone; Fe2+; Oxygen; NADPH; Hydrogen Ion; NADP; Water; 2-Polyprenyl-3-methyl-6-methoxy-1,4-benzoquinone; 2-Polyprenyl-3-methyl-5-hydroxy-6-methoxy-1,4-benzoquinone

Gene Ontology
Biological process: neurogenesis; neural tube formation; mitochondrion morphogenesis; mitochondrial ATP synthesis coupled electron transport; determination of adult lifespan; age-dependent response to oxidative stress; ubiquinone biosynthetic process; response to drug; in utero embryonic development; cellular response to oxidative stress
Cellular component: mitochondrial inner membrane; nucleus
Function: ion binding; cation binding; metal ion binding; binding; catalytic activity; transition metal ion binding; oxidoreductase activity
Molecular function: transition metal ion binding; oxidoreductase activity
Process: ubiquinone biosynthetic process; oxidoreduction coenzyme metabolic process; protein metabolic process; metabolic process; cellular metabolic process; macromolecule metabolic process; oxidation reduction; cofactor metabolic process; ubiquinone metabolic process; coenzyme metabolic process

References
PMID 14702039, PMID 15489334, PMID 11230166, PMID 10373327, PMID 10501970, PMID 9020081